Protein: Cbx3 (chromobox 3)
Species: Rattus norvegicus
Database: PhosphoSitePlus regulatory sites
Protein type: DNA-binding
UniProt: Q5RJK5

Modified sites with a known effect (1):
- S93 phosphorylation: KDGTKRKsLSDSESD | function: protein degradation; intracellular localization | process: cell differentiation, induced; transcription, induced | note: regulation of expression of distinct gene subset | PMID 30305677
